Organisms with evidence: Escherichia coli K-12 substr. MG1655, Gallus gallus, Homo sapiens, Pisum sativum, Pyrococcus horikoshii, Saccharomyces cerevisiae
Source: MetaCyc

Reaction steps:
1. a [glycine-cleavage complex H protein] N6-aminomethyldihydrolipoyl-L-lysine + a tetrahydrofolate <=> a [glycine-cleavage complex H protein] N6-dihydrolipoyl-L-lysine + a 5,10-methylenetetrahydrofolate + ammonium (EC 2.1.2.10)
   enzyme: aminomethyltransferase [Escherichia coli], encoded by gcvT (b2905); located in cytosol
   enzyme: aminomethyltransferase [Gallus gallus], encoded by AMT (P28337); located in mitochondrion
   enzyme: aminomethyltransferase [Homo sapiens], encoded by AMT (P48728); located in cytoplasm, mitochondrion
   follows step 3
2. a [glycine-cleavage complex H protein] N6-dihydrolipoyl-L-lysine + NAD+ <=> a [glycine-cleavage complex H protein] N6-lipoyl-L-lysine + NADH + H+ (EC 1.8.1.4)
   enzyme: dihydrolipoyl dehydrogenase [Homo sapiens], encoded by DLD (P09622); located in mitochondrial lumen
   enzyme: lipoamide dehydrogenase [Gallus gallus], encoded by DLD (Q5ZM32); located in mitochondrion
   enzyme: dihydrolipoamide dehydrogenase, gene not recorded
   enzyme: dihydrolipoamide dehydrogenase [Synechococcus elongatus], encoded by pdhD (Q31NZ1)
   enzyme: H-Gcv-protein-(dihydrolipoyl)lysine:NAD+ oxidoreductase [Escherichia coli], encoded by lpd (b0116); located in inner membrane (sensu Gram-negative Bacteria), cytosol
   enzyme: lipoamide dehydrogenase [Synechococcus elongatus], encoded by Synpcc7942_1198
3. glycine + a [glycine-cleavage complex H protein] N6-lipoyl-L-lysine + H+ <=> a [glycine-cleavage complex H protein] N6-aminomethyldihydrolipoyl-L-lysine + CO2 (EC 1.4.4.2)
   enzyme: glycine decarboxylase [Gallus gallus], encoded by GLDC (P15505); cofactors: pyridoxal 5'-phosphate; activated by (R)-lipoate; inhibited by methylamine (competitive)
   enzyme: glycine decarboxylase [Escherichia coli], encoded by gcvP (b2903); cofactors: pyridoxal 5'-phosphate; located in cytosol
   enzyme: glycine dehydrogenase [Homo sapiens], encoded by GLDC (P23378); located in cytoplasm, mitochondrion

Genes (8): gcvT, AMT, DLD, pdhD, lpd, Synpcc7942_1198, GLDC, gcvP

This is the pathway glycine cleavage

Identifier: GLYCLEAV-PWY
Synonyms: glycine cleavage system; glycine decarboxylase complex; gcv system; glycine cleavage complex
Pathway class: Glycine Degradation
Part of: glycine biosynthesis II
Expected taxonomic range: Archaea; Eukaryota; Bacteria
Key reactions: glycine decarboxylase
References: PMID 6426463, 9655933, 11286922, 10806386, 12795594, 6469978, 11495998, 6402507, 6790577, 8655478, 1993704, 16450403, 15272174, 12411477, 15791207, 16051266, 1526969, 12702322, 9934985, 3080433, 1993703, 11752427

Summary:
General Background

2-oxo acid dehydrogenase complexes convert 2-oxo acids to the corresponding acyl-CoA derivatives and produce NADH and CO2 in an irreversible reaction. Five members of this family are known at present, including the pyruvate dehydrogenase complex (PDHC), the 2-oxoglutarate dehydrogenase complex (OGDHC), the branched-chain α-keto acid dehydrogenase complex (BCDHC), the glycine cleavage complex (GDHC - this pathway), and the acetoin dehydrogenase complex (ADHC). They all function at strategic points in (usually aerobic) catabolic pathways and are subject to stringent control [PMID 9655933].

With the exception of GDHC, the 2-oxo acid dehydrogenase complexes share a common structure. They consist of three main components, namely a 2-oxo acid dehydrogenase (E1), a dihydrolipoamide acyltransferase (E2), and dihydrolipoamide dehydrogenase (E3). In Gram-positive bacteria and mitochondria, the E1 component is a heterodimer composed of two subunits, while in Gram-negative bacteria it is made of a single type of subunit.

In all cases described so far, many copies of each subunit assemble to form the full complex. For example, the Escherichia coli K-12 pyruvate dehydrogenase comprises 24, 24, and 12 units of the E1, E2, and E3 components, respectively. The core of the complex is made of either 24 (Gram-negative bacteria) or 60 (mitochondria) E2 units, which contain the lipoyl active site in the form of lipoyllysine, as well as binding sites for the other two subunits. E1, which contains a thiamin diphosphate cofactor, catalyzes the binding of the 2-oxo acid to the lipoyl group of E2, which then transfers an acyl group (the nature of the acyl group depends on the particular enzyme) to coenzyme A, forming an acyl-CoA. During this transfer, the lipoyl group is reduced to dihydrolipoyl. E3 then transfers the protons to NAD, forming NADH and restoring the dihydrolipoyllysine group back to lipoyllysine.

Cryoelectron microscopy of PDHC from Geobacillus stearothermophilus [PMID 12411477] and ox kidney [PMID 11752427] has revealed that the E2 inner core is surrounded by an outer shell of E1 and E3 components, with the lipoyl domains confined to the annular space between them where they must make successive journeys between the three types of active sites (E1-E3), which are physically far apart [PMID 12795594].

About This Pathway

In eukaryotes the mitochondrial glycine cleavage complex (glycine decarboxylase complex) is a loosely-associated multienzyme complex that catalyzes the oxidative cleavage of glycine to carbon dioxide, ammonia, and a methylene group, in a multistep reaction (in [PMID 15791207]). The methylene group, carried by 5,10-methylenetetrahydropteroyl mono-L-glutamate, enters cellular one-carbon metabolism. In mammals, it is the primary pathway for glycine catabolism [PMID 6402507].

The glycine cleavage complex is composed of four different proteins: the P-protein (EC 1.4.4.2, glycine dehydrogenase (aminomethyl-transferring)); the T-protein (EC 2.1.2.10, aminomethyltransferase); the L-protein (EC 1.8.1.4, dihydrolipoyl dehydrogenase); and the H-protein (lipoyl-carrier protein, a non-enzyme that contains a lipoyl group that interacts successively with the three other components of the complex during the enzymatic reactions. The L-protein (also known as the E3 component) also participates in the pyruvate decarboxylation to acetyl CoA, the 2-oxoglutarate decarboxylation to succinyl-CoA, and the 2-oxoisovalerate decarboxylation to isobutanoyl-CoA multienzyme systems.

In plants, this complex is known as the glycine decarboxylase complex and functions in photorespiration. Its components from the mitochondria of Pisum sativum (pea) leaf have been extensively studied [PMID 3080433] and reviewed in [PMID 11286922]. In vertebrates, the components of the glycine cleavage complex from Gallus gallus (chicken) have been well studied [PMID 1993704, 1526969, 1993703].

The glycine cleavage complex is also present in bacteria as shown here for the Escherichia coli glycine cleavage system [PMID 11495998]. In addition, components of the glycine cleavage complex have been characterized in archaea including the T-protein from Pyrococcus horikoshii [PMID 15272174] and the L-protein from halophilic archaebacteria [PMID 6426463, 8655478] (although the role of the L-protein in glycine metabolism in halophiles is unclear [PMID 8655478]). In yeast, studies have been done on the regulation of genes encoding components of the glycine cleavage complex [PMID 12702322].

In humans, non-ketotic hyperglycinemia results from deficiency-causing mutations in the genes encoding P-protein, or T-protein. This autosomal recessively inherited disorder results in accumulation of large amounts of glycine in body fluids such as plasma and cerebrospinal fluid, causing severe neurological symptoms [PMID 16450403] and in [PMID 16051266]. Mutations in gene DLD that encodes L-protein can result in lipoamide dehydrogenase deficiency, a disease with multiple physiological symptoms and significant morbidity [PMID 9934985].

Crystal structures of the components of the glycine cleavage complex have been determined from plant, animal, and bacterial sources. References include: P-protein [PMID 15791207], T-protein [PMID 15272174, 16051266], L-protein [PMID 10806386], and H-protein [PMID 10806386].

The reactions of the glycine cleavage complex are reversible, and also provide a route for glycine biosynthesis (see MetaCyc pathway glycine biosynthesis II).
